EIF3F (Homo sapiens): relations recorded in PhosphoSitePlus

EIF3F has its phosphorylation controlled by CDK11B [PMID 12446680, 19245811]; CDK19 [PMID 12446680, 19245811].